Histidine metabolism

Organism: Saccharomyces cerevisiae S288C
Source: YMDB

Reactions of these enzymes among the pathway's metabolites
1. D-Erythro-imidazole-glycerol-phosphate => water + Imidazole acetol-phosphate; enzyme: Imidazoleglycerol-phosphate dehydratase (HIS3)
2. Imidazole acetol-phosphate + L-Glutamic acid => Oxoglutaric acid + L-histidinol phosphate; enzyme: Histidinol-phosphate aminotransferase (HIS5)
3. L-histidinol phosphate + water => L-histidinol + phosphate; enzyme: Histidinol-phosphatase (HIS2)
4. Phosphoribosyl pyrophosphate + Adenosine triphosphate + hydron => Pyrophosphate + 1-(5-phosphoribosyl)-5'-AMP; enzyme: ATP phosphoribosyltransferase (HIS1)
5. 1-(5-phosphoribosyl)-5'-AMP + water => 1-(5-phospho-D-ribosyl)-5-[(5-phospho-D-ribosylamino)methylideneamino]imidazole-4-carboxamide; enzyme: Histidine biosynthesis trifunctional protein (HIS4)
6. 1-(5-phospho-D-ribosyl)-5-[(5-phospho-D-ribosylamino)methylideneamino]imidazole-4-carboxamide => 5-[(5-phospho-1-deoxy-D-ribulos-1-ylimino)methylamino]-1-(5-phospho-D-ribosyl)imidazole-4-carboxamide [cytoplasm] (PMID 19321003, 18846089); enzyme: 1-(5-phosphoribosyl)-5-[(5-phosphoribosylamino)methylideneamino] imidazole-4-carboxamide isomerase (HIS6)

Proteins
Aldehyde dehydrogenase [NAD(P)+] 1 (ALD2, YMR170C, P47771); Potassium-activated aldehyde dehydrogenase, mitochondrial (ALD4, YOR374W, P46367); Aldehyde dehydrogenase [NAD(P)+] 2 (ALD3, YMR169C, P54114); Magnesium-activated aldehyde dehydrogenase, cytosolic (ALD6, YPL061W, P54115); Histidinol-phosphate aminotransferase (HIS5, YIL116W, P07172); Imidazoleglycerol-phosphate dehydratase (HIS3, YOR202W, P06633); 1-(5-phosphoribosyl)-5-[(5-phosphoribosylamino)methylideneamino] imidazole-4-carboxamide isomerase (HIS6, YIL020C, P40545); ATP phosphoribosyltransferase (HIS1, YER055C, P00498); Aldehyde dehydrogenase 1, mitochondrial (ALD1, P22281); Histidine biosynthesis trifunctional protein (HIS4, YCL030C, P00815); Histidinol-phosphatase (HIS2, YFR025C, P38635)

Metabolites
Imidazole acetol-phosphate; D-Erythro-imidazole-glycerol-phosphate; 5-[(5-phospho-1-deoxy-D-ribulos-1-ylimino)methylamino]-1-(5-phospho-D-ribosyl)imidazole-4-carboxamide; L-histidinol phosphate; Oxoglutaric acid; Phosphoribosyl-ATP; L-Glutamic acid; Phosphoribosyl-AMP; L-Histidine; Phosphoribosyl pyrophosphate; 1-(5-phospho-D-ribosyl)-5-[(5-phospho-D-ribosylamino)methylideneamino]imidazole-4-carboxamide; 5-Amino-1-(5-phospho-D-ribosyl)imidazole-4-carboxamide; L-histidinol; N(pros)-methyl-L-histidine; 1-(5-phosphoribosyl)-5'-AMP; L-Aspartic acid; 5-((5-phospho-1-deoxyribulos-1-ylamino)methylideneamino)-1-(5-phosphoribosyl)imidazole-4-carboxamide; Acadesine